Curated chemical-gene interactions, Comparative Toxicogenomics Database
Organism: Trichinella nativa

The compound results in decreased expression of protein:
- HSP70 (PMID 12410594)

Compound: Thiabendazole (MeSH D013827)
